Regulon: SufR regulon
Organism: Corynebacterium diphtheriae NCTC 13129
Source: RegPrecise 3
Regulator type: Transcription factor
Regulation mode: repressor
Size: 7 genes in 1 operons
Method: comparative genomics reconstruction; positions are relative to the first gene's start codon
Biological process: Iron-sulfur cluster biogenesis
Effector: Iron-sulfur cluster redox state
Regulator family: ArsR
Regulator locus tag: DIP1296
Regulog: SufR - Corynebacteriaceae

Regulated operons:
- sufR-sufB-sufD-sufC-sufS-sufU-sufT. Site: CTAACCTGCACTTTTGTGGGTTAT at -163 (score 5.3). Genes: sufR (DIP1296): Iron-sulfur cluster biogenesis transcriptional regulator SufR, ArsR family; sufB (DIP1295): Iron-sulfur cluster assembly protein SufB; sufD (DIP1294): Iron-sulfur cluster assembly protein SufD; sufC (DIP1293): Iron-sulfur cluster assembly ATPase protein SufC; sufS (DIP1292): Cysteine desulfurase (EC 2.8.1.7), SufS subfamily; sufU (DIP1291): Iron-sulfur cluster assembly scaffold protein; sufT (DIP1290): Predicted Fe-S cluster assembly protein.
